UxuR regulon
Photobacterium profundum SS9, RegPrecise 3

Biological process: Glucuronate utilization
Effector: Glucuronate
Regulator family: GntR/Others
Regulator locus tag: PBPRB1510, PBPRB1875
Regulog: UxuR - Vibrionales
Regulator type: Transcription factor
Regulation mode: repressor
Size: 9 genes in 4 operons
Method: comparative genomics reconstruction; positions are relative to the first gene's start codon

Regulated operons:
Operon uxaC-uxaB-uxaA
  Site: CCATAGGTTCACCAATCT at -61 (score 4.4)
  uxaC (PBPRB1515): Uronate isomerase (EC 5.3.1.12)
  uxaB (PBPRB1516): Altronate oxidoreductase (EC 1.1.1.58)
  uxaA (PBPRB1517): Altronate hydrolase (EC 4.2.1.7)
Operon uxuQ-uxuM-uxuB
  Sites: CAATTGGTTGACCTATAT at -201 (score 5.1); ATATTGGTCAACCAATTC at -167 (score 5.6); ACATTGGTTAACCAAACG at -54 (score 5.2)
  uxuQ (PBPRB1878): predicted TRAP-type glucuronate transporter, small membrane subunit
  uxuM (PBPRB1879): predicted TRAP-type glucuronate transporter, large membrane subunit
  uxuB (PBPRB1880): D-mannonate oxidoreductase (EC 1.1.1.57)
Operon uxuR-uxuA
  Site: AAAGAGGTTGACCAATTT at -153 (score 5.4)
  uxuR (PBPRB1875): Uxu operon transcriptional regulator, GntR family
  uxuA (PBPRB1874): Mannonate dehydratase (EC 4.2.1.8)
Operon uxuP
  Sites: CGTTTGGTTAACCAATGT at -192 (score 4.6); GAATTGGTTGACCAATAT at -79 (score 5.7); ATATAGGTCAACCAATTG at -45 (score 5.2)
  uxuP (PBPRB1877): predicted TRAP-type glucuronate transporter, periplasmic subunit
